MNXR181896: aldehyde dehydrogenase [NAD(P)+]

Reaction: NADH (MNXM10) + all-cis-8,11,14,17-icosatetraenoic acid (MNXM8573) = dehydroabietadienal (MNXM734770) + NAD(+) (MNXM8) + H2O (WATER)
Not balanced or not checked.
Compounds:
- NADH (MNXM10; chebi:57945), C21H27N7O14P2, charge -2, SMILES NC(=O)C1=CN([C@@H]2O[C@H](COP(=O)([O-])OP(=O)([O-])OC[C@H]3O[C@@H](N4C=NC5=C4N=CN=C5N)[C@H](O)[C@@H]3O)[C@@H](O)[C@H]2O)C=CC1
- all-cis-8,11,14,17-icosatetraenoic acid (MNXM8573; chebi:71488), C20H32O2, charge 0, SMILES CC/C=C\C/C=C\C/C=C\C/C=C\CCCCCCC(=O)O
- dehydroabietadienal (MNXM734770; metacycM:CPD-8724), C20H28O, charge 0, SMILES CC(C)C1=CC=C2C(=C1)CCC1[C@](C)(C=O)CCC[C@]21C
- NAD(+) (MNXM8; chebi:57540), C21H26N7O14P2, charge -1, SMILES NC(=O)C1=CC=C[N+]([C@@H]2O[C@H](COP(=O)([O-])OP(=O)([O-])OC[C@H]3O[C@@H](N4C=NC5=C4N=CN=C5N)[C@H](O)[C@@H]3O)[C@@H](O)[C@H]2O)=C1
- H2O (WATER; mnx:WATER), H2O, charge 0, SMILES [H]O[H]
EC numbers: 1.2.1.5 (aldehyde dehydrogenase [NAD(P)(+)])

The same reaction in each source database:
- ModelSEED rxn36585 (aldehyde dehydrogenase [NAD(P)+]; ALDEHYDE-DEHYDROGENASE-NADORNOP+-RXN.c.metaexp.CPD-8121_CPD-8724_NAD_NADH; ALDH; aldehyde:NAD(P)+ oxidoreductase): H2O + NAD + 2 H+ + dehydroabietadienal = NADH + eicosatetraenoate
